Subunit: GABBR1
Organism: Homo sapiens

Complexes listed under this subunit:
1. GABBR1 x2 [PDB; PDB:6w2y]